# KCNMA1 (potassium calcium-activated channel subfamily M alpha 1)

Organism: Bos taurus
Source: PhosphoSitePlus regulatory sites

Modified sites with a known effect (3):
- T139 phosphorylation: PVDEKEEtVAAEVGW | function: activity, induced | note: CAMK2 phosphorylation switches ethanol induced activation of channel to inhibition. | PMID 16341213
- S695 phosphorylation: DEQPSTLsPKKKQRN | function: activity, inhibited | PMID 20385812
- S1151 phosphorylation: NRQNRPKsRESRDKQ | function: activity, inhibited | PMID 20385812

Protein type: Channel, potassium; Endoplasmic reticulum; Membrane protein, integral; Membrane protein, multi-pass
UniProt: Q28204
